CTP biosynthesis via de novo pathway in Bos taurus (Bovine)

Class: Pyrimidine metabolism

Sub-pathway: CTP from UDP
Step 2 of 2: CTP synthase 2, gene CTPS2, UniProt Q1RMS2, EC 6.3.4.2
  UTP + L-glutamine + ATP + H2O => CTP + L-glutamate + ADP + phosphate + 2 H(+) [RHEA:26426]
  L-glutamine + H2O => L-glutamate + NH4(+) [RHEA:15889]
  UTP + NH4(+) + ATP => CTP + ADP + phosphate + 2 H(+) [RHEA:16597]
  Regulation: GTP is an allosteric activator. Strongly inhibited by CTP as part of feedback inhibition loop.
  Location: Cytoplasm, cytosol. Nucleus
  Evidence for the pathway: by similarity
